lipopolysaccharide, E coli O55-B5
Capra hircus, Comparative Toxicogenomics Database, MeSH C482199

Lipopolysaccharide, E coli O55-B5 results in increased expression of mRNA:
- CCNB1, CCND1, PCNA (PMID 30934154)

Lipopolysaccharide, E coli O55-B5 results in decreased expression of protein:
- HSD3B2 (PMID 30934154)

Effects on cell and tissue processes:
- lipopolysaccharide, E coli O55-B5 results in increased estradiol secretion, in Granulosa Cells, Cells, Cultured (PMID 30934154)
- lipopolysaccharide, E coli O55-B5 results in increased lipid droplet formation, in Granulosa Cells, Cells, Cultured, Intracellular Space (PMID 30934154)
- lipopolysaccharide, E coli O55-B5 results in increased progesterone secretion, in Granulosa Cells, Cells, Cultured (PMID 30934154)
- lipopolysaccharide, E coli O55-B5 results in increased triglyceride biosynthetic process, in Granulosa Cells, Cells, Cultured, Intracellular Space (PMID 30934154)
